MNXR111696: 4-fluorobenzoate:CoA ligase

Reaction: diphosphate + 4-fluorobenzoyl-CoA + AMP = 3 H(+) + ATP + 4-fluorobenzoic acid + CoA
Mass and charge balanced.
EC numbers: 6.2.1.33 (4-chlorobenzoate--CoA ligase)

The same reaction in each source database:
- KEGG R08117 (4-fluorobenzoate:CoA ligase): 4-Fluorobenzoate + CoA + ATP <=> 4-Fluorobenzoyl-CoA + AMP + Diphosphate
- ModelSEED rxn07905 (4-fluorobenzoate:CoA ligase; R08117): ATP + CoA + 4-Fluorobenzoate = PPi + AMP + H+ + 4-Fluorobenzoyl-CoA
